N-acetyl-L-glutaminyl-L-glutamine (cpd35111) in ModelSEED biochemistry

formula C12H19N4O6, charge -1, mass 315.305; SMILES CC(=O)N[C@@H](CCC(N)=O)C(=O)N[C@@H](CCC(N)=O)C(=O)[O-]; InChIKey KKQQDQHEOLWKFV-YUMQZZPRSA-M

Synonyms: NAGG

MetaCyc CPD-14437

Formed in:
- Acetyl-CoA + 2 L-Glutamine <=> H2O + CoA + H+ + N-acetyl-L-glutaminyl-L-glutamine (rxn40659)
Consumed in:
- L-Glutamine + N-acetyl-L-glutaminyl-L-glutamine <=> L-Glutamate + (2S)-2-[[(2S)-2-acetamido-5-amino-5-oxopentanoyl]amino]pentanediamide (rxn47564)